The xylan catabolic pathway inB
Xylan Degradation
in the Halotolerant Bacterium Bacillus
altitudinis relies on glycosidic hydrolases
from families 11 and 30. Alessandro Marchetti, et al. J Agric Food Chem. 2025 Oct 16;73(43). PMC12576815, F2

Schematic representation of the xylan catabolic pathway inB. altitudinis SRL571. (A) Xylan catabolic pathway. Extracellular BaGH11 and BaGH30 hydrolyze xylan to xylo-oligosaccharides (XOS) and xylose. XOS and xylose uptake is suggested to occur via the XylT transporter and the XynP permease, respectively. Intracellular BaGH43_11 hydrolyzes XOS to xylose, which is then converted to xylulose-5-phosphate by xylose isomerase and xylulose kinase. (B) Genomic arrangement of the enzymes and transporters involved in xylan catabolism. The color of the genes corresponds to the proteins shown in panel A. Xyl repressor (XylR in purple) controls the expression of both xynPB and xylAB operons. The names of the homologous genes inB. subtilissp. 168 are reported and the amino acid sequence identity is given in parentheses
